UBE2D1 (ubiquitin-conjugating enzyme E2D 1)
Signalling relations curated in SPIKE. Organism: Homo sapiens.

Member of: Phosphorylated APC/C (complex)
Interacts with: RNF114 (Y2H) [PMID 19549727]; BFAR (Y2H) [PMID 19549727]; TRIM39 (IP) [PMID 16189514]; AMFR (Y2H) [PMID 19690564]; TRIM35 (Y2H) [PMID 19549727]; TRIM31 (Y2H) [PMID 19549727]; SIAH1 (IP) [PMID 16713569, 19549727]; RNF10 (Y2H) [PMID 19549727]; TRIM2 (Y2H) [PMID 19549727]; LRSAM1 (Y2H) [PMID 19549727]; RNF103 (Y2H) [PMID 19690564]; RFWD3 (Y2H) [PMID 19549727]; ZNRF1 (Y2H) [PMID 19549727]; MUL1 (Y2H) [PMID 19690564]; STUB1 (IP) [PMID 16169850, 16189514]; ZNF385A (Y2H) [PMID 19690564]; TRIM63 (Y2H) [PMID 19549727]; CEP57 (Y2H) [PMID 19549727]; ARIH2 (Y2H) [PMID 19549727]; RNF4 (Y2H) [PMID 19549727]; RNF126 (IP) [PMID 16189514]; RNF14 (Y2H) [PMID 19549727]; UBE4A (Y2H) [PMID 19690564]; TRIM27 (Y2H) [PMID 19549727]; TRIM8 (Y2H) [PMID 19549727]
Interacts with: TRIM26 (Y2H) [PMID 19549727]; TOPORS (Y2H) [PMID 19690564]; MAP3K1 (Y2H) [PMID 19690564]; MID1 (Y2H) [PMID 19549727]; RNF167 (Y2H) [PMID 19690564]; RNF7 (Y2H) [PMID 19549727]; DTX3L (Y2H) [PMID 19549727]; RING1 (Y2H) [PMID 19549727]; RNF11 (Y2H) [PMID 19549727]; TRAF6 [PMID 19549727]; CSPG4 (Y2H) [PMID 19549727]; ZNRF4 (Y2H) [PMID 19690564]; EIF1B (Y2H) [PMID 17145710]; RNF181 (Y2H) [PMID 19690564]; TRIM17 (Y2H) [PMID 19549727]; UBOX5 (Y2H) [PMID 19549727]; CADPS2 (Y2H) [PMID 19690564]; BIRC8 (Y2H) [PMID 19549727]; BRIX1 (Y2H) [PMID 19549727]; NCKIPSD (Y2H) [PMID 19690564]; CHFR (Y2H) [PMID 19549727]; UBE3A (IP) [PMID 16713569]; XIAP (Y2H) [PMID 17318174, 19549727]; DZIP3 (Y2H) [PMID 19549727]; MGRN1 (Y2H) [PMID 19549727]
Interacts with: PJA2 (Y2H) [PMID 19690564]; TRAF7 (Y2H) [PMID 19549727]; BAP1 (Y2H) [PMID 19549727]; ELF3 (Y2H) [PMID 19549727]; TRIM25 (Y2H) [PMID 19549727]; TRIM5 (Y2H) [PMID 19549727]; DTX3 (Y2H) [PMID 19549727]; RLIM (Y2H) [PMID 19549727]; OTUB1 (Y2H) [PMID 19549727]; MKRN3 (Y2H) [PMID 19549727]; RNF115 (Y2H) [PMID 19690564]